# Imidazolonepropionase (Probable imidazolonepropionase, amdhd1, UniProt Q7SXK5)

Organism: Danio rerio
EC: 3.5.2.7

## Reactions catalysed
4-Imidazolone-5-propionic acid + Water => Formiminoglutamic acid